ZNF600: innate immunity interactions
Curated in InnateDB. Organism: Homo sapiens.

- ZNF600 interacts with CEBPD (physical association; ZNF600 dna). chromatin immunoprecipitation array, keratinocyte, breast, PMID 21072181